Equation: tobramycin + carbamoyl phosphate + ATP + H2O = nebramycin 5' + AMP + phosphate + diphosphate + H(+)
Left side:
- tobramycin [tobramycin(5+)]: CHEBI:73678; formula C18H42N5O9, charge 5; SMILES [NH3+]C[C@H]1O[C@H](O[C@H]2[C@H](O)[C@@H](O[C@H]3O[C@H](CO)[C@@H](O)[C@H]([NH3+])[C@H]3O)[C@H]([NH3+])C[C@@H]2[NH3+])[C@H]([NH3+])C[C@@H]1O
- carbamoyl phosphate [carbamoyl phosphate(2−)]: CHEBI:58228; formula CH2NO5P, charge -2; SMILES NC(=O)OP(=O)([O-])[O-]
- ATP [ATP(4−)]: CHEBI:30616; formula C10H12N5O13P3, charge -4; SMILES Nc1ncnc2c1ncn2[C@@H]1O[C@H](COP(=O)([O-])OP(=O)([O-])OP(=O)([O-])[O-])[C@@H](O)[C@H]1O
- H2O [water]: CHEBI:15377; formula H2O, charge 0; SMILES O
Right side:
- nebramycin 5' [nebramycin 5'(5+)]: CHEBI:73679; formula C19H43N6O10, charge 5; SMILES NC(=O)OC[C@H]1O[C@H](O[C@@H]2[C@@H](O)[C@H](O[C@H]3O[C@H](C[NH3+])[C@@H](O)C[C@H]3[NH3+])[C@@H]([NH3+])C[C@H]2[NH3+])[C@H](O)[C@@H]([NH3+])[C@@H]1O
- AMP [adenosine 5'-monophosphate(2−)]: CHEBI:456215; formula C10H12N5O7P, charge -2; SMILES Nc1ncnc2c1ncn2[C@@H]1O[C@H](COP(=O)([O-])[O-])[C@@H](O)[C@H]1O
- phosphate [hydrogenphosphate]: CHEBI:43474; formula HO4P, charge -2; SMILES O=P([O-])([O-])O
- diphosphate [diphosphate(3−)]: CHEBI:33019; formula HO7P2, charge -3; SMILES O=P([O-])([O-])OP(=O)([O-])O
- H(+) [hydron]: CHEBI:15378; formula H, charge 1; SMILES [H+]
Reaction SMILES (left to right): [NH3+]C[C@H]1O[C@H](O[C@H]2[C@H](O)[C@@H](O[C@H]3O[C@H](CO)[C@@H](O)[C@H]([NH3+])[C@H]3O)[C@H]([NH3+])C[C@@H]2[NH3+])[C@H]([NH3+])C[C@@H]1O.NC(=O)OP(=O)([O-])[O-].NC1=NC=NC2=C1N=CN2[C@@H]1O[C@H](COP(=O)([O-])OP(=O)([O-])OP(=O)([O-])[O-])[C@@H](O)[C@H]1O.[H]O[H]>>NC(=O)OC[C@H]1O[C@H](O[C@@H]2[C@@H](O)[C@H](O[C@H]3O[C@H](C[NH3+])[C@@H](O)C[C@H]3[NH3+])[C@@H]([NH3+])C[C@H]2[NH3+])[C@H](O)[C@@H]([NH3+])[C@@H]1O.NC1=NC=NC2=C1N=CN2[C@@H]1O[C@H](COP(=O)([O-])[O-])[C@@H](O)[C@H]1O.O=P([O-])([O-])O.O=P([O-])([O-])OP(=O)([O-])O.[H+]
Status: approved, chemically balanced.

Enzymes curated in Swiss-Prot (1 proteins, 1 organisms):
- Streptoalloteichus tenebrarius (strain ATCC 17920 / DSM 40477 / JCM 4838 / CBS 697.72 / NBRC 16177 / NCIMB 11028 / NRRL B-12390 / A12253. 1 / ISP 5477) (Streptomyces tenebrarius): tobZ (Q70IY1; physiological direction left-to-right; experimental; PMID:22383337)

Literature: PMID:22383337

Enzyme classification: EC 6.1.2.2, nebramycin 5' synthase
Cross-references: MetaCyc RXN-15284; KEGG R10767
Comment: Multi-step reaction: RHEA:36375 and RHEA:36383
Rhea entry RHEA:42096.
